Common pathways control autoimmune susceptibility and TFH cell homeostasis
The link between circulating follicular helper T cells and autoimmunity. Lucy S. K. Walker. Nat Rev Immunol. 2022;22(9):567-575. PMC8915145, F3

In healthy individuals, follicular helper T (TFH) cell homeostasis is maintained by the CTLA4 pathway and regulatory T (Treg) cells as well as by IL-2. Defects in the IL-2–IL-2R pathway can increase TFH cell numbers, and single nucleotide polymorphisms (SNPs) in the IL-2 pathway are associated with autoimmune disease. Altered CTLA4 expression or trafficking (for example, owing to LRBA mutations) or defects in Treg cells can increase TFH cell numbers and are also associated with autoimmune disease susceptibility. CTLA4, cytotoxic T lymphocyte antigen 4; CXCR5, CXC-chemokine receptor 5; ICOS, inducible T cell costimulatory; PD1, programmed cell death protein 1; TCR, T cell receptor.

Automatic matches of the figure's words to Homo sapiens gene names (unchecked): CTLA4, TH, CD28, CXCR5, ICOS, PTPN2, LRBA
Automatic matches of the figure's words to Mus musculus gene names (unchecked): Ctla4, Th, Cd28, Cxcr5, Icos, Ptpn2, Il2rb, Lrba
